Curated chemical-gene interactions, Comparative Toxicogenomics Database
Organism: organism not stated

The compound binds to protein:
- AKT1 (PMID 18574825)

Compound: biphenyl 2,3',4,5',6-pentakisphosphate (MeSH C519883)
